Caption: Warburg effect, altering cellular metabolism to maximize use of glycolysis and Kreb’s cycle intermediates for biosynthesis of lipids, proteins and nucleotides for viral and cancer cell reproduction. Demonstrating glutaminolysis pathway for converting glutamine to glutamate and then to alpha-ketogluterate within Kreb’s cycle, used for biosynthesis of substrates.
Paper: Accelerated cancer aggressiveness by viral oncomodulation: New targets and newer natural treatments for cancer control and treatment. Russell L. Blaylock. Surg Neurol Int. 2019;10:199. PMC6826277, F8
Pathway figure: Warburg effect, altering cellular metabolism to maximize use of glycolysis and Kreb’s cycle intermediates for biosynthesis of lipids, proteins and nucleotides for viral and cancer cell reproduction
